Metabolic pathways associated with sepsis after trauma
Identifying early predictive and diagnostic biomarkers and exploring metabolic pathways for sepsis after trauma based on an untargeted metabolomics approach. Yi Gou, et al. Sci Rep. 2025;15(NA). PMC11978901, F5

Metabolic pathways associated with sepsis after trauma. (A) Metabolic pathways related to sepsis after trauma under the impact of severe trauma. (B) Glycerophospholipid metabolism. (C) Metabolic pathways associated with sepsis after trauma under the impact of infection (D) Caffeine metabolic pathway. *Color gradient and circle size indicate the significance of the pathway ranked by p‑value (yellow: higher p‑value, red: lower p‑value) and pathway impact score (larger circle indicates higher impact score)
